RNA-binding protein 45
KEGG ortholog K25081
Symbol: RBM45

Functional classification:
* KEGG Orthology (KO) > Brite Hierarchies > Protein families: signaling and cellular processes > Domain-containing proteins not elsewhere classified
* Domain-containing proteins not elsewhere classified > Other domain-containing proteins > RRM domain-containing proteins

Genes in model organisms:
* Homo sapiens (human): RBM45
* Mus musculus (house mouse): Rbm45
* Drosophila melanogaster (fruit fly): CG1316
* Rattus norvegicus (rat): Rbm45
* Danio rerio (zebrafish): rbm45

References:
* Tamada H et al. cDNA cloning and characterization of Drb1, a new member of RRM-type neural RNA-binding protein. Biochem Biophys Res Commun 297:96-104 (2002) PMID:12220514
